YNCD0023C (SGD:S000006563)
GO-CAM causal activity model. Organism: Saccharomyces cerevisiae S288C.

Annotated activities:
- YNCD0023C acts in translational elongation [curator inference: PMID 9023104]
- YNCD0023C has triplet codon-amino acid adaptor activity [match to sequence model: PMID 9023104]
Other statements:
- YNCD0023C (located in cytosol) [curator inference: PMID 9023104]